Relations of Homo sapiens ZNF154 in Comparative Toxicogenomics Database, through Pathway Commons
Gene-to-gene relations here were derived automatically, often by joining two papers through a shared chemical. They need not mean that one gene acts on the other.

ZNF154 is affected by (+)-catechin [PMID 24763279]; 2,2',5,5'-tetrachlorobiphenyl [PMID 36804509]; CGP 52608 [PMID 28238834]; arsenite(3-) [PMID 23974009]; benzo[a]pyrene [PMID 27901495]; butanal [PMID 26079696]; fonofos [PMID 22847954]; nickel sulfate [PMID 22714537]; parathion [PMID 22847954]; pentanal [PMID 26079696]; silicon dioxide [PMID 25895662]; sodium arsenite [PMID 22714537]; sunitinib [PMID 31533062]; terbufos [PMID 22847954].
ZNF154 is in a complex with RORA.